SIX1: pathway-derived functional interactions
Reactome functional interaction network. Organism: Homo sapiens.

SIX1 is acted on by [expression control] CTBP2, EP300, SUZ12, TCF12, ZNF263.
SIX1 is functionally linked, without direction, to [same reaction] EYA1, HOXA11, HOXC11, HOXD11, PAX2.